Receptor: Bmp8a
Organism: Mus musculus
Protein name: Bone morphogenetic protein 8A

Ligands in cell-cell communication lists:
1. A0A0G2JEU2: listed by OmniPath ligrecextra; inhibition
2. A6H5Z6: listed by OmniPath ligrecextra; inhibition
3. Grem1 (Gremlin-1): listed by OmniPath ligrecextra; inhibition
4. Grem2 (Gremlin-2): listed by OmniPath ligrecextra; inhibition
5. Lefty1 (Left-right determination factor 1): listed by OmniPath ligrecextra; inhibition
6. Lefty2 (Left-right determination factor 2): listed by OmniPath ligrecextra; inhibition
7. Nbl1 (Neuroblastoma suppressor of tumorigenicity 1): listed by OmniPath ligrecextra; inhibition
8. Nog (Noggin): listed by OmniPath ligrecextra; inhibition